KLF2 (KLF transcription factor 2)
Homo sapiens, OmniPath curated transcription factor targets

Targets, with the resources that list them (12):
- CCR5 (C-C motif chemokine receptor 5): CollecTRI, DoRothEA, ExTRI, TRRUST; PMID 22988032
- CCR7 (C-C motif chemokine receptor 7): CollecTRI, DoRothEA, TRRUST; PMID 20146713
- CDKN1A (cyclin dependent kinase inhibitor 1A): CollecTRI, DoRothEA, ExTRI, TRRUST; PMID 15361832
- CXCR4 (C-X-C motif chemokine receptor 4): CollecTRI, DoRothEA, ExTRI, GEREDB, TRRUST; PMID 19671192
- FABP5 (fatty acid binding protein 5): CollecTRI, DoRothEA, GEREDB, TRRUST; PMID 20424164
- IL2 (interleukin 2): CollecTRI, CytReg, DoRothEA, ExTRI, TRRUST; PMID 16116194
- NOS3 (nitric oxide synthase 3): CollecTRI, DoRothEA, ExTRI, GOA, KEGG, TRRUST; PMID 15718498, 15834135, 16043642, 18218985, 20551324, 22178876, 22987017
- PPARG (peroxisome proliferator activated receptor gamma): CollecTRI, DoRothEA, ExTRI, NTNU.Curated, SIGNOR, TRRUST; PMID 12426306, 20693579
- RELN (reelin): CollecTRI, ExTRI, SIGNOR, TFactS; PMID 21530336
- SELL (selectin L): CollecTRI, DoRothEA, ExTRI, TRRUST; PMID 17548599, 19136962, 20146713, 21160050, 21382345, 23133314
- THBD (thrombomodulin): ARACNe-GTEx, CollecTRI, DoRothEA, ExTRI, KEGG, SIGNOR, TRRUST; PMID 15718498, 16043642, 17244683, 19661484, 20947822
- WEE1 (WEE1 G2 checkpoint kinase): CollecTRI, DoRothEA, ExTRI, GEREDB, TRRUST; PMID 15735666, 21382345
